Possible Homo sapiens genes, matched automatically to the figure's text: LRP5, LRP6, APC, CTNNB1, GSK3B, PORCN, BCL9

Caption: Schematic summary of signal transduction mechanism of the canonical Wnt signaling in human cells. APC: adenomatous polyposis coli; BCL9: B-cell CLL/lymphoma 9; BRG1: Brahma-related gene 1; CBP: CREB-binding protein; CK1α: casein kinase 1α; DKKs: Dickkopf Wnt signaling pathway inhibitors; DVL: dishevelled segment polarity protein; FZD: frizzled receptor; GSK- 3β: glycogen synthase kinase- 3β; LRP5/6: low-density-lipoprotein receptor related protein 5/6; SFRPs: secreted frizzled-related proteins; TCF/LEF: T-cell factor/lymphoid enhancer-factor; TLE: transducin-like enhancer protein
Paper: Regulatory effect of Wnt signaling on mitochondria in cancer: from mechanism to therapy. Jinping Han, et al. Apoptosis. 2025 Apr 21;30(5-6). PMC12167289, F1
Pathway figure: Schematic summary of signal transduction mechanism of the canonical Wnt signaling in human cells
